Relations of Homo sapiens OR5BH1P in Comparative Toxicogenomics Database, through Pathway Commons

OR5BH1P is affected by N-Nitrosopyrrolidine [PMID 32234424]; benzo[a]pyrene [PMID 32234424].